Modulating Inflammation through the Negative Regulation of NFKB Signaling
Modulating Inflammation through the Negative Regulation of NF-κB Signaling. Daniel E. Rothschild, et al. J Leukoc Biol. 2018 Feb 1 :10.1002/JLB.3MIR0817-346RRR. PMC6135699, Figure 5:

NF-κB signaling is highly regulated via post-translational modification throughout the entire pathway. A20 can act as both a ubiquitin ligase or as a deubiquitinase. For example, here we depict its role in inhibiting ubiquitination of TRAF6, although it can also target TRAF2 and cIAP1. CYLD is a constitutively expressed deubiquitinase that targets RIP1, IKKγ, TRAF2, and TRAF6. Cezanne is another deubiquitinase that targets TRAF6 in the canonical NF-κB pathway, but also inhibits noncanonical NF-κB.

Automatic matches of the figure's words to Homo sapiens gene names (unchecked): TLR4, MAL, MYD88, IRAK1, TRAF6, CYLD, TAB2, TAB3, RELA, TNF, TRAF1
